Organism: Xylella fastidiosa (strain 9a5c)

Sub-pathway: L-methionine from L-homocysteine (MetE route)
Step 1 of 1: 5-methyltetrahydropteroyltriglutamate--homocysteine methyltransferase, gene metE (XF_2272), UniProt Q9PB72, EC 2.1.1.14
  5-methyltetrahydropteroyltri-L-glutamate + L-homocysteine = tetrahydropteroyltri-L-glutamate + L-methionine [RHEA:21196]
  Cofactors: Zn(2+)
  Function: Catalyzes the transfer of a methyl group from 5-methyltetrahydrofolate to homocysteine resulting in methionine formation.
  Evidence for the pathway: by sequence model

Pathway: L-methionine biosynthesis via de novo pathway (amino-acid biosynthesis) in Xylella fastidiosa (strain 9a5c).
